Cisplatin-induced apoptosis in p53-intact and p53-disrupted signaling pathway conditions
Tranilast enhances the effect of anticancer agents in osteosarcoma. Takayuki Nakashima, et al. Oncol Rep. 2019 Jul;42(1):176-188. PMC6549073, F9

Cisplatin-induced apoptosis in p53-intact and p53-disrupted signaling pathway conditions. (A) In the cell lines with an intact p53 pathway, cisplatin-induced DNA damage activated ataxia telangiectasia and Rad3-related kinase (ATR). ATR induced phosphorylation (P) of p53, which activated cyclin-dependent kinase (CDK) inhibitor p21, resulting in cell cycle arrest. Cell cycle checkpoint protein, Chk1 and Wee1 were sequentially activated to inactivate CDK1, resulting in G2/M arrest. (B) In the condition of a disrupted p53 pathway, since G1/S arrest was not induced, G2/M arrest was the main mechanism for cell growth arrest and apoptosis.

Automatic matches of the figure's words to Homo sapiens gene names (unchecked): ATR, WEE1, CDK1
